MNXR112223: CDP-ascarylose:NAD+ 4-oxidoreductase

Reaction: NADH + CDP-4-dehydro-3,6-dideoxy-D-glucose epimer + H(+) = CDP-ascarylose + NAD(+)
Mass and charge balanced.
EC numbers: 1.1.1.-

The same reaction in each source database:
- KEGG R08709 (CDP-ascarylose:NAD+ 4-oxidoreductase): CDP-4-dehydro-3,6-dideoxy-D-glucose epimer + NADH + H+ <=> CDP-ascarylose + NAD+
- ModelSEED rxn14262 (CDP-ascarylose:NAD+ 4-oxidoreductase; R08709): NADH + H+ + CDP-4-dehydro-3,6-dideoxy-D-glucose epimer = NAD + CDP-ascarylose
